Organism: Homo sapiens

Regulation collected from pathway and interaction resources:
Binding partners, no direction known: XAB2 [SPIKE; PMID 16916636, 17981804]

Intercellular roles and location: intracellular

Target: POLR2A+POLR2B+POLR2C
Identifier: complex of P19387_P24928_P30876